Reaction: 1-Phosphatidyl-1D-myo-inositol4-phosphate(plasmodium,C16:0,C18:1) (MNXM1093680) + ADP (MNXM40333) = Phosphatidyl inositol(plasmodium,C16:0,C18:1) (MNXM1093684) + ATP (MNXM3)
Not balanced or not checked.

The same reaction in each source database:
- BiGG: ADP C10H12N5O10P2 + H+ + 1-Phosphatidyl-1D-myo-inositol4-phosphate(plasmodium,C16:0,C18:1) = ATP C10H12N5O13P3 + Phosphatidyl inositol(plasmodium,C16:0,C18:1)

Names: Phosphatidyl inositol 4-kinase(C16:0,C18:1)

Source identifiers: BiGG PIK4_16_0_18_3
MetaNetX MNXR160747
